Organism: Homo sapiens
Category: Drug Action

Compounds and other labels in the diagram:
Lamivudine

Pathway: Lamivudine Drug Metabolism Action Pathway (SMP0143153, PW144821)